MNXR174671: Mg2+-ATPase

Reaction: H(+) [side 1] + ADP [side 1] + 1-octadecanoyl-sn-glycero-3-phosphate [side 2] + phosphate [side 1] = ATP [side 1] + 1-octadecanoyl-sn-glycero-3-phosphate [side 1] + H2O [side 1]
Mass and charge balanced. Transport between compartments.
Compounds:
- H(+) (MNXM1; mnx:PROTON), H, charge 1, SMILES [H+]
- ADP (MNXM40333; chebi:456216), C10H12N5O10P2, charge -3, SMILES NC1=NC=NC2=C1N=CN2[C@@H]1O[C@H](COP(=O)([O-])OP(=O)([O-])[O-])[C@@H](O)[C@H]1O
- 1-octadecanoyl-sn-glycero-3-phosphate (MNXM734212; chebi:74565), C21H41O7P, charge -2, SMILES CCCCCCCCCCCCCCCCCC(=O)OC[C@@H](O)COP(=O)([O-])[O-]
- phosphate (MNXM9; chebi:43474), HO4P, charge -2, SMILES [H]OP(=O)([O-])[O-]
- ATP (MNXM3; chebi:30616), C10H12N5O13P3, charge -4, SMILES NC1=NC=NC2=C1N=CN2[C@@H]1O[C@H](COP(=O)([O-])OP(=O)([O-])OP(=O)([O-])[O-])[C@@H](O)[C@H]1O
- H2O (WATER; mnx:WATER), H2O, charge 0, SMILES [H]O[H]
EC numbers: 3.6.3.1 (Transferred entry: 7.6.2.1)

The same reaction in each source database:
- ModelSEED rxn18345 (Mg2+-ATPase; 3.6.3.1-RXN.ce.metaexp.CPD0-2113_CPD0-2113; ATP phosphohydrolase (phospholipid-flipping); aminophospholipid-transporting ATPase; flippase; phospholipid-translocating ATPase): H2O [inside] + ATP [inside] + 1-octadecanoyl-sn-glycerol 3-phosphate [inside] = ADP [inside] + Phosphate [inside] + H+ [inside] + 1-octadecanoyl-sn-glycerol 3-phosphate [outside]
